CTHRC1
Organism: Homo sapiens
Protein name: Collagen triple helix repeat-containing protein 1

Receptors in cell-cell communication lists:
FZD3 (Frizzled-3): listed by Baccin 2019 (via LIANA), CellTalkDB, Cellinker (via LIANA), ConnectomeDB2025, EMBRACE (via LIANA), LIANA consensus, LRdb, NicheNet v2, OmniPath ligrecextra, Ramilowski 2015, connectomeDB2020, iTALK; secreted ligand; literature supported; PMID 26198319, 32196115, 18606138
FZD5 (Frizzled-5): listed by CellTalkDB, Cellinker (via LIANA), ConnectomeDB2025, EMBRACE (via LIANA), LIANA consensus, LRdb, NicheNet v2, OmniPath ligrecextra, Ramilowski 2015, connectomeDB2020, iTALK; secreted ligand; literature supported; PMID 26198319, 32196115, 18606138
FZD6 (Frizzled-6): listed by CellTalkDB, Cellinker (via LIANA), ConnectomeDB2025, EMBRACE (via LIANA), LIANA consensus, LRdb, NicheNet v2, OmniPath ligrecextra, Ramilowski 2015, connectomeDB2020, iTALK; secreted ligand; literature supported; PMID 26198319, 32196115, 18606138
ROR2 (Tyrosine-protein kinase transmembrane receptor ROR2): listed by Cellinker (via LIANA), ConnectomeDB2025, LIANA consensus, NicheNet v2, connectomeDB2020; secreted ligand; PMID 18606138